# PKD1
Organism: Homo sapiens

Complexes listed under this subunit:
1. NPHP1-PKD1 complex: NPHP1, PKD1 [CORUM; PMID 20856870]